Pathway figure: The aryl hydrocarbon receptor (AHR) signaling pathway (A) is best known for the induction of xenobiotic metabolizing genes via activation by environmental toxicants
Paper: Obesity and fatty liver are prevented by inhibition of the aryl hydrocarbon receptor in both female and male mice. Benjamin J. Moyer, et al. Nutr Res. ;44:38-50. PMC5569910, F1
Candidate Homo sapiens genes, from OCR of the figure and alias matching: AHR, ARNT, AIP

Caption: The aryl hydrocarbon receptor (AHR) signaling pathway (A) is best known for the induction of xenobiotic metabolizing genes via activation by environmental toxicants. AHR activation can be inhibited by AHR antagonists such as α-naphthoflavone (NF) (B) by decreasing AHR-directed transcription.
